Organism: Archaeoglobales
Source: RegPrecise 3
Regulator type: Transcription factor
Regulation mode: repressor
Genomes: Archaeoglobus fulgidus DSM 4304 (4 genes); Archaeoglobus profundus DSM 5631 (4 genes); Ferroglobus placidus DSM 10642 (4 genes)
Most common sites: AAACCTAACATAAAGTTAGTAAC, CTACCTAACATAAAGTTAGGTTA, TTTACTAACCAAAAGTTAGTAAA, TTTACTAACTAAAGGTTAGTAGT, AATCCTAACTTAAAGTTAGGATT, TTTACTAACACAAAGTTAGTAAC

Regulated gene orthologs, most conserved first:
- phr (Heat shock response regulator Phr, ArsR family): 3 of 3 genomes (AF1298, Arcpr_0812, Ferp_0217)
- vat (ATPase, AAA+ family): 3 of 3 genomes (AF1297, Arcpr_0811, Ferp_0216)
- hsp20-1 (Small heat shock protein 20): 3 of 3 genomes (AF1296, Arcpr_0810, Ferp_0215)
- hsp20-2 (Small heat shock protein 20): 3 of 3 genomes (AF1971, Arcpr_1089, Ferp_0363)

Regulog: Phr - Archaeoglobales
Biological process: Heat shock response
Regulator family: ArsR
